COG7 (component of oligomeric golgi complex 7)
Signalling relations curated in SPIKE. Organism: Homo sapiens.

- Interacts with: HGS (IP) [PMID 16713569]; COG5 (Y2H) [PMID 17145710]; COG4 (IP) [PMID 16189514]